# CD80 (CD80 molecule)

Organism: Homo sapiens
Source: OmniPath curated transcription factor targets

Targets, with the resources that list them (1):
- IRF3 (interferon regulatory factor 3): KEGG
